Pathway figure: RANTES/CCL5 signalling cascade mediated via the novel chemokine receptor, GPR75
Paper: Tails of the unexpected – an atypical receptor for the chemokine RANTES/CCL5 expressed in brain. J E Pease. Br J Pharmacol. 2006 Nov;149(5):460-462. PMC2014672, F1
Automatic matches of the figure's words to Homo sapiens gene names (unchecked): AKT3, PRKCQ, PRKCZ, PRKCH, PRKCG, AKT1, PRKCB, MAPK1, PRKCA, CCL5, PLCG2, PRKCE, MAPK11, PRKCD, PLCG1, PLCD4, PLCD1, PRKD3, PRKCI, PLCD3, PIK3CG, PIK3R3, PLCB1, AKT2, PLCB4, MAPK3, MAPK12, PLCZ1, MAPK14, MAPK13, PIK3CA, PIK3CB, PLCE1, PIK3R4, PLCB3, MAPK8, MAPK9, PLCB2, MAPK10, PIK3CD, PIK3R5, PIK3R6

Caption: The RANTES/CCL5 signalling cascade mediated via the novel chemokine receptor, GPR75. Inhibition of observed signalling by the use of wortmannin and U73122 is also shown. Although the involvement of PKC in this pathway has not been directly demonstrated, activation of PKC has been previously reported to enhance the survival of the HT22 murine hippocampal cell line (). Note the large third intracellular loop linking transmembrane helices V and VI and also the long C-terminus extending from transmembrane helix VII. These regions of GPR75 are anticipated to interact with the heterotrimeric G protein and may account for the atypical signalling described by .
